RFX7: pathway-derived functional interactions
Reactome functional interaction network. Organism: Homo sapiens.

- RFX7 is acted on by [expression control] CTCF.